MNXR203600: reaction in the MetaNetX namespace

Reaction: 3,3',5-triiodo-L-thyronine + AH2 = iodide + A + 3,3'-diiodo-L-thyronine
Not balanced or not checked.
Compounds:
- 3,3',5-triiodo-L-thyronine (MNXM1013; chebi:533015), C15H12I3NO4, charge 0, SMILES [NH3+][C@@H](CC1=CC(I)=C(OC2=CC=C(O)C(I)=C2)C(I)=C1)C(=O)[O-]
- AH2 (MNXM1105763; chebi:17499), H4*, charge 0, SMILES [H][*]([H])([H])[H]
- iodide (MNXM1371248; chebi:16382), I, charge -1, SMILES [I-]
- A (MNXM35; chebi:13193), H4*, charge 0, SMILES [H][*]([H])([H])[H]
- 3,3'-diiodo-L-thyronine (MNXM732211; chebi:176514), C15H13I2NO4, charge 0, SMILES [NH3+][C@@H](CC1=CC(I)=C(OC2=CC=C(O)C(I)=C2)C=C1)C(=O)[O-]

The same reaction in each source database:
- Rhea 82571: 3,3'-diiodo-L-thyronine + iodide + A + H(+) = 3,3',5-triiodo-L-thyronine + AH2
